EC 1.14.11.4: procollagen-lysine 5-dioxygenase (BRENDA) (part 1 of 5)
Reaction: L-lysine-[procollagen] + 2-oxoglutarate + O2 = (2S,5R)- 5-hydroxy-L-lysine-[procollagen] + succinate + CO2
Class: Oxidoreductases > Acting on paired donors, with incorporation or reduction of molecular oxygen > With 2-oxoglutarate as one donor, and incorporation of one atom of oxygen into each donor
Synonyms: 2-oxoglutarate 5-dioxygenase 2, collagen lysine hydroxylase, Jmjd6, L230, LH, LH1, LH2, LH2 (long), LH2a, LH2b, LH3, lysine hydroxylase, lysine, 2-oxoglutarate 5-dioxygenase, lysine-2-oxoglutarate dioxygenase, lysyl 5S-hydroxylase, lysyl hydroxylase, lysyl hydroxylase 1, lysyl hydroxylase 2, lysyl hydroxylase 2 (long), lysyl hydroxylase 2a, lysyl hydroxylase 2b, lysyl hydroxylase 3, Lysyl hydroxylase-2b, lysyl-hydroxylase 1, lysylhydroxylase 2, lysylprotocollagen dioxygenase, More, oxygenase, protocollagen lysine, di-, peptidyl-lysine, 2-oxoglutarate: oxygen oxidoreductase, peptidyllysine, 2-oxoglutarate:oxygen 5-oxidoreductase, PLOD, Plod1, PLOD2, Plod2a, Plod2b, PLOD2iso1, PLOD2iso2, PLOD3, procollagen lysyl hydroxylase 2, procollagen-lysine, procollagen-lysine 2-oxoglutarate 5-dioxygenase, procollagen-lysine, 2-oxoglutarate 5-dioxygenase, procollagen-lysine, 2-oxoglutarate 5-dioxygenase 2, protocollagen lysine hydroxylase, protocollagen lysyl hydroxylase, telopeptide lysyl hydroxylase, TLH
MetaCyc pathways: procollagen hydroxylation and glycosylation
KEGG pathways: Lysine degradation

Protein:
- Gallus gallus, Homo sapiens, Sus scrofa, Caenorhabditis elegans, Mus musculus, Canis lupus familiaris, Canis lupus familiaris Madin-Darby, Acanthamoeba polyphaga Mimivirus, Acanthamoeba polyphaga Mimivirus L230, Mus musculus C57BL/6 [Majamaa 1985, Kivirikko 1980, Kivirikko 1982, Puistola 1982, Royce 1985, Puistola 1980a, Puistola 1980b, Turpeenniemi-Hujanen 1980, Miller 1979, Murray 1977, Ryhänen 1976, Kivirikko 1972a, Popenoe 1972, Kivirikko 1972b, Hausmann E. 1967, Kellokumpu 1994, Wang 2002, Armstrong 1995, Wu 2006, Pornprasertsuk 2005, Ruotsalainen 2006, Salo 2006a, Zuurmond 2005, Salo 2006b, Takaluoma 2007a]
- further papers [Nagaoka 2008, Webby 2009, Wang 2012, Luther 2011, Heikkinen 2011, Mantri 2012, Ruotsalainen 2012]
- 1 enzyme form LH, no isozymes; Caenorhabditis elegans [Risteli 2004]
- 3 isozyme LH1-3; Homo sapiens [Suokas 2003]
- 3 isozymes LH1-3, isozyme LH2 exists in 2 splicing variants LH2a and LH2b; Homo sapiens [Risteli 2004]
- 3 isozymes LH1-3, isozyme LH2 occurs in 2 splicing variant, 2a and 2b, the first without insert; Mus musculus [Pornprasertsuk 2004]
- HT 1080 sarcoma cells; Homo sapiens [Puistola 1982]
- gene PLOD2, encoding for splice variants LH2a and LH2b; Homo sapiens [Remst 2013]
- gene dPlod, or CG6199, encoding the only lysyl hydroxylase of the organism; Drosophila melanogaster [Bunt 2011]
- genes PLOD1 and PLOD2; Homo sapiens [Gilkes 2013]
- isozyme LH2; Homo sapiens [Hyry 2009, Yeowell 2009]
- isozyme LH3; Homo sapiens [Stein 2009]
- isozyme lysyl hydroxylase 1, i.e. LH1, Ehlers-Danlos syndrome type VIA patients; Homo sapiens [Walker 2005a]
- three isoenzymes; Homo sapiens [Rautavuoma 2002]
- A0JMD1, plod2 (A4U7F8), plod2 (A4U7F9) (A0JMD1: zebrafish; plod2 (A4U7F8): zebrafish; plod2 (A4U7F9): zebrafish); Danio rerio [Schneider 2007]
- fgLH1 (A5A6S1), fgLH3 (A5A6S2), fgLH2 (A5A6S3) (fgLH1 (A5A6S1): LH1; fgLH3 (A5A6S2): LH3; fgLH2 (A5A6S3): LH2a); Takifugu rubripes [Tsukamoto 2013]
- JMJD6 (Q6NYC1); Homo sapiens [Mantri 2010]
- Plod1 (Q63321); Rattus norvegicus [Samimi 2001, Armstrong 1995]
- Plod1 (Q9R0E2); Mus musculus, Mus musculus 714 [Heard 2016]
- Plod1 (Q9R0E2) (isoform lysyl hydroxylase 1); Mus musculus [Takaluoma 2007b]
- PLOD2 (O00469); Homo sapiens [Valtavaara 1997, Guo 2017, Gjaltema 2015, Chen 2015, Neyazi 2017, Xu 2017]
- PLOD2 (O00469) (2 splicing variants of isozyme LH2, termed LH2long and LH2short); Homo sapiens [Walker 2005b]
- PLOD2 (O00469) (isozyme LH2, gene PLOD2; gene PLOD2 encoding isozyme LH2); Homo sapiens [van der Slot 2003]
- PLOD2 (O00469), PLOD3 (O60568), PLOD1 (Q02809); Homo sapiens [Gong 2022]
- Plod2 (Q811A3) (3 isozymes LH1-3; Plod2 (Q811A3): isozyme LH2b; 3 isozymes LH1-3; Plod2 (Q811A3): ospzyme LH2a; 3 isozymes LH1-3); Rattus norvegicus [Mercer 2003]
- Plod2 (Q9R0B9); Mus musculus [Chen 2017]
- Plod2 (Q9R0B9) (Cdkn1a-null mice); Mus musculus [Chen 2015]
- Plod2 (Q9R0B9), Plod3 (Q9R0E1), Plod1 (Q9R0E2) (Plod2 (Q9R0B9): ob/ob mice and age-matched C57/BL littermates as non-obese controls, phenotype comparison, overview; Plod3 (Q9R0E1): ob/ob mice and age-matched C57/BL littermates as non-obese controls, phenotype comparison, overview; Plod1 (Q9R0E2): ob/ob mice and age-matched C57/BL littermates as non-obese controls, phenotype comparison, overview); Mus musculus [Zhang 2015]
- PLOD3 (O60568); Homo sapiens [Passoja 1998, Dayer 2015]
- PLOD3 (O60568) (PLOD3 (O60568): isoform LH3, possessing lysyl hydroxylase, collagengalactosyltransferase and glucosyltransferase activities); Homo sapiens [Wang 2009]
- PLOD3 (O60568) (PLOD3 (O60568): isozyme LH3, gene PLOD3); Homo sapiens [Risteli 2009]
- PLOD3 (O60568) (gene Plod3); Homo sapiens [Wang 2012]
- PLOD3 (O60568) (isozyme LH3); Homo sapiens [Salo 2008]
- Plod3 (Q5U367), Plod1 (Q63321), Plod2 (Q811A3); Rattus norvegicus [Kogan 2015]
- Plod3 (Q9R0E1); Mus musculus, Mus musculus C57BL/6 [Risteli 2014]
- Plod3 (Q9R0E1) (gene Plod3); Mus musculus, Mus musculus CRL-2593 [Sricholpech 2011]

Reaction and mechanism:
- [procollagen]-L-lysine + 2-oxoglutarate + O2 = [procollagen]-(2S,5R)-5-hydroxy-L-lysine + succinate + CO2 (mechanism); Gallus gallus [Kivirikko 1980, Puistola 1980b]

Natural substrates and products:
- 1,25(OH)2D3 directly regulates collagen cross-linking in MC3T3-E1 cells likely by upregulating gene expression of specific lysyl hydroxylase and lysine oxidase enzymes, overview; Mus musculus [Nagaoka 2008]
- Ehlers-Danlos syndrome type VIA patients show highly reduced enzyme activity; Homo sapiens [Walker 2005a]
- FKBP65 interacts with LH2 through its peptidyl prolyl isomerase (PPIase) domains, FKBP65 forms a complex with LH2; Mus musculus [Chen 2017]
- JMJD6 catalyses the iron- and 2-oxoglutarate-dependent hydroxylation of lysyl residues in arginine-serine-rich domains of RNAsplicing-related proteins. It catalyses C5 hydroxylation rather than Nepsilon demethylation; Homo sapiens [Mantri 2010]
- JMJD6 undergoes self-hydroxylation in the presence of Fe(II) and 2-oxoglutarate, in absence of substrate or in presence of substrates like U2AF65, resulting in production of (5S)<-hydroxylysine residues. JMJD6 in human cells is hydroxylated; Homo sapiens [Mantri 2012]
- Jmjd6 changes alternative RNA splicing of some, but not all, of the endogenous and reporter genes, supporting a specific role for Jmjd6 in the regulation of RNA splicing, overview; Homo sapiens [Webby 2009]
- LH3 is responsible for hydroxylysine formation and also for hydroxylysine glycosylations in polypeptides, enzyme mutations cause a severe phenotype, detailed overview; Homo sapiens [Salo 2008]
- bifunctional lysyl hydroxylase and glycosyltransferase enzyme, mimivirus L230 is capable of hydroxylating lysine and glycosylating the resulting hydroxylysine residues in a native mimivirus collagen acceptor substrate. In contrast to other animals, the mimivirus L230 enzyme transfers glucose instead of galactose to hydroxylysine in collagen; Acanthamoeba polyphaga Mimivirus, Acanthamoeba polyphaga Mimivirus L230 [Luther 2011]
- lysyl hydroxylase 3 is a multifunctional enzyme of collagen biosynthesis, with glycosyltransferase activity and lysyl hydroxylase activity; Homo sapiens [Heikkinen 2011]
- lysyl hydroxylase 3 is the multifunctional collagen-modifying enzyme possessing lysyl hydroxylase, hydroxylysine galactosyltransferase, and galactosylhydroxylysine-glucosyltransferase activities, lysyl hydroxylase 3 glucosylates galactosylhydroxylysine residues in type I collagen; Mus musculus, Mus musculus CRL-2593 [Sricholpech 2011]
- lysyl hydroxylase catalyzes the posttranslational formation of hydroxylysines in -X-Lys-Gly- sequences in collagens and other proteins with collagen-like domains; Homo sapiens [Risteli 2009]
- the enzyme is responsible for the hydroxylation of collagen telopeptides; Homo sapiens [Hyry 2009]
- [procollagen]-L-lysine + 2-oxoglutarate + O2 -> [procollagen]-(2S,5R)-5-hydroxy-L-lysine + succinate + CO2; Homo sapiens, Rattus norvegicus, Mus musculus, Mus musculus 714, Mus musculus C57BL/6 [Guo 2017, Dayer 2015, Gjaltema 2015, Kogan 2015, Chen 2015, Zhang 2015, Heard 2016, Risteli 2014, Chen 2017, Neyazi 2017, Gong 2022, Xu 2017]
- additional information; comment, then products: the long splicing variant of isozyme LH2 is the major ubiquitously-expressed form that is spliced into the short form, which is expressed together with the long form only in some tissues, e.g. kidney, spleen, liver, and placenta, alternative splicing can be regulated by both cell density and cycloheximide, regulation of LH2long transcript and of expression of both splicing variants in kidney via cycloheximide that suppress a factor taht inhibits exclusion of exon 13A thereby promoting expression of LH2short, and vice versa also via cycloheximide in fibroblasts, overview, perturbation of LH2 regulation can influence the stability of the extracellular matrix and contribute to connective tissue disorders (not stated); Homo sapiens [Walker 2005b]
- adiponectin-L-lysine + 2-oxoglutarate + O2 -> adiponectin-5-hydroxy-L-lysine + succinate + CO2; Mus musculus, Mus musculus C57BL/6 [Risteli 2014]
- collagen + 2-oxoglutarate + O2 -> 5-hydroxylysyl-collagen + succinate + CO2; Gallus gallus [Kivirikko 1980]
- collagen + 2-oxoglutarate + O2 -> 5-hydroxylysyl-collagen + succinate + CO2 (enzyme required during collagen biosynthesis); Homo sapiens, Rattus norvegicus [Kellokumpu 1994, Passoja 1998, Rautavuoma 2002, Samimi 2001]
- collagen + 2-oxoglutarate + O2 -> 5-hydroxylysyl-collagen + succinate + CO2 (influence the integrity and stability of collagen); Gallus gallus, Homo sapiens, Rattus norvegicus [Murray 1977, Rautavuoma 2002, Samimi 2001]
- collagen + 2-oxoglutarate + O2; comment, then products: enzyme required during collagen biosynthesis 5-hydroxylysyl-collagen + succinate + CO2; Homo sapiens [Valtavaara 1997]
- collagen + 2-oxoglutarate + O2; comment, then products: influence the integrity and stability of collagen 5-hydroxylysyl-collagen + succinate + CO2; Homo sapiens [Valtavaara 1997]
- L-lysine-[collagen] + 2-oxoglutarate + O2 -> 5-hydroxy-L-lysine-[collagen] + succinate + CO2; Mus musculus, Homo sapiens [Nagaoka 2008, Stein 2009]
- L-lysine-[procollagen] + 2-oxoglutarate + O2 -> (2S,5R)-5-hydroxy-L-lysine-[procollagen] + succinate + CO2; Canis lupus familiaris, Homo sapiens, Canis lupus familiaris Madin-Darby, Takifugu rubripes, Acanthamoeba polyphaga Mimivirus, Acanthamoeba polyphaga Mimivirus L230 [Wang 2012, Remst 2013, Tsukamoto 2013, Luther 2011, Heikkinen 2011, Mantri 2012]
- L-lysine-[procollagen] + 2-oxoglutarate + O2 -> (2S,5R)-5-hydroxy-L-lysine-[procollagen] + succinate + CO2 (PLOD2 specifically hydroxylates lysines in the telopeptide of procollagens, whereas PLOD1 is responsible for lysine hydroxylation in the alpha-helical or central domain); Homo sapiens [Gilkes 2013]
- L-lysine-[procollagen] + 2-oxoglutarate + O2 -> (2S,5R)-5-hydroxy-L-lysine-[procollagen] + succinate + CO2 (collagen type IV); Drosophila melanogaster [Bunt 2011]
- L-lysine-[U2AF65] + 2-oxoglutarate + O2 -> 5-hydroxy-L-lysine-[U2AF65] + succinate + CO2 (U2AF65 is the splicing factor U2 small nuclear ribonucleoprotein auxiliary factor 65-kDa subunit, which undergoes posttranslational lysyl-5-hydroxylation catalyzed by the Fe2+ and 2-oxoglutarate-dependent dioxygenase Jumonji domain-6 protein Jmjd6, a nuclear protein that has an important role in vertebrate development and is a human homologue of the HIF asparaginyl-hydroxylase); Homo sapiens [Webby 2009]
- mannan-binding lectin-A-L-lysine + 2-oxoglutarate + O2 -> mannan-binding lectin-A-5-hydroxy-L-lysine + succinate + CO2 (C-terminally FLAG-tagged rat MBL-A); Mus musculus, Mus musculus C57BL/6 [Risteli 2014]
- procollagen L-lysine + 2-oxoglutarate + O2 -> procollagen 5-hydroxy-L-lysine + succinate + CO2; Homo sapiens [Risteli 2004, Walker 2005a]
- procollagen L-lysine + 2-oxoglutarate + O2 -> procollagen 5-hydroxy-L-lysine + succinate + CO2 (collagen and other proteins with collagenous domains); Caenorhabditis elegans [Risteli 2004]
- procollagen L-lysine + 2-oxoglutarate + O2 -> procollagen 5-hydroxy-L-lysine + succinate + CO2 (enzyme is important in fibrosis because its hydroxylation activity of lysine residues in telopeptides leads to increased cross-linking of accumulated collagen with pyrolidine in fibrotic tissues, enzyme expression in increased in systemic sclerosis); Homo sapiens [van der Slot 2003]
- procollagen L-lysine + 2-oxoglutarate + O2 -> procollagen 5-hydroxy-L-lysine + succinate + CO2 (hydroxylation of lysine residues collagen causes cross-linking with pyrolidine); Rattus norvegicus [Mercer 2003]
- procollagen L-lysine + 2-oxoglutarate + O2 -> procollagen 5-hydroxy-L-lysine + succinate + CO2 (hydroxylation of lysine residues in collagenous sequences); Homo sapiens [Suokas 2003]
- procollagen L-lysine + 2-oxoglutarate + O2 -> procollagen 5-hydroxy-L-lysine + succinate + CO2 (isozyme LH2b directs the collagen cross-linking pathways, lysine hydroxylation as post-translational modification critical for collagen cross-linking and glycosylation, isozyme LH2 modulates the cross-linking pattern); Mus musculus [Pornprasertsuk 2004]
- procollagen L-lysine + 2-oxoglutarate + O2; comment, then products: some hydroxylated L-lysine residues are precursors for the cross-link formation essential for the tensile strength of collagen, the 2 splicing variants exhibit different specificity for hydroxylation of either telopeptide or helical collagen domain lysine residues, so that their relative expression level determines the type of cross-links formed and affecting collagen strength procollagen 5-hydroxy-L-lysine + succinate + CO2; Homo sapiens [Walker 2005b]

References:
[Majamaa 1985] Majamaa, K.; Turpeenniemi-Hujanen, T.M.; Latipää, P.; Gunzler, V.; Hanauske-Abel, H.M.; Hassinen, I.E.; Kivirikko, K.I. Differences between collagen hydroxylases and 2-oxoglutarate dehydrogenase in their inhibition by structural analogues of 2-oxoglutarate (1985), Biochem. J., 229, 127-133.
[Kivirikko 1980] Kivirikko, K.I.; Myllylä, R. The hydroxylation of prolyl and lysyl residues (1980), Enzymol. Post- transl. Modif. Proteins (Freedman, R. B. , Hawkins, H. C. , eds. ) Academic Press, New York, 1, 53-104.
[Kivirikko 1982] Kivirikko, K.I.; Myllylä, R. Posttranslational enzymes in the biosynthesis of collagen: intracellular enzymes (1982), Methods Enzymol., 82, 245-304.
[Puistola 1982] Puistola, U. Catalytic properties of lysyl hydroxylase from cells synthesizing genetically different collagen types (1982), Biochem. J., 201, 215-219.
[Royce 1985] Royce, P.M.; Barnes, M.J. Failure of highly purified lysyl hydroxylase to hydroxylate lysyl residues in the non-helical regions of collagen (1985), Biochem. J., 230, 475-480.
[Puistola 1980a] Puistola, U.; Turpeenniemi-Hujanen, T.M.; Myllylä, R.; Kivirikko, K.I. Studies on the lysyl hydroxylase reaction. I. Initial velocity kinetics and related aspects (1980), Biochim. Biophys. Acta, 611, 40-50.
[Puistola 1980b] Puistola, U.; Turpeenniemi-Hujanen, T.M.; Myllylä, R.; Kivirikko, K.I. Studies on the lysyl hydroxylase reaction. II. Inhibition kinetics and the reaction mechanism (1980), Biochim. Biophys. Acta, 611, 51-60.
[Turpeenniemi-Hujanen 1980] Turpeenniemi-Hujanen, T.M.; Puistola, U.; Kivirikko, K.I. Isolation of lysyl hydroxylase, an enzyme of collagen synthesis, from chick embryos as a homogeneous protein (1980), Biochem. J., 189, 247-253.
[Miller 1979] Miller, R.L.; Varner, H.H. Purification and enzymatic properties of lysyl hydroxylase from fetal procine skin (1979), Biochemistry, 18, 5928-5932.
[Murray 1977] Murray, J.C.; Cassell, R.H.; Pinnell, S.R. Inhibition of lysyl hydroxylase by catechol analogs (1977), Biochim. Biophys. Acta, 481, 63-70.
[Ryhänen 1976] Ryhänen, L. Lysyl hydroxylase. Further purification and characterization of the enzyme from chick embryos and chick embryo cartilage (1976), Biochim. Biophys. Acta, 438, 71-89.
[Kivirikko 1972a] Kivirikko, K.I.; Shudo, K.; Sakakibara, S.; Prockop, D.J. Studies on protocollagen lysine hydroxylase. Hydroxylation of synthetic peptides and the stoichiometric decarboxylation of alpha-ketoglutarate (1972), Biochemistry, 11, 122-129.
[Popenoe 1972] Popenoe, E.A.; Aronson, R.B. Partial purification and properties of collagen lysine hydroxylase from chick embryos (1972), Biochim. Biophys. Acta, 258, 380-386.
[Kivirikko 1972b] Kivirikko, K.I.; Prockop, D.J. Partial purification and characterization of protocollagen lysine hydroxylase from chick embryos (1972), Biochim. Biophys. Acta, 258, 366-379.
[Hausmann E. 1967] Hausmann E. Cofactor requirements for the enzymatic hydroxylation of lysine in a polypeptide precursor of collagen (1967), Biochim. Biophys. Acta, 133, 591-593.
[Kellokumpu 1994] Kellokumpu, S.; Sormunen, R.; Heikkinen, J.; Myllyla, R. Lysyl hydroxylase, a collagen processing enzyme, exemplifies a novel class of luminally-oriented peripheral membrane proteins in the endoplasmic reticulum (1994), J. Biol. Chem., 269, 30524-30529.
[Valtavaara 1997] Valtavaara, M.; Papponen, H.; Pirttilae, A.M.; Hiltunen, K.; Helander, H.; Myllylae, R. Cloning and characterization of a novel human lysyl hydroxylase isoform highly expressed in pancreas and muscle (1997), J. Biol. Chem., 272, 6831-6834.
[Passoja 1998] Passoja, K.; Rautavuoma, K.; Ala-Kokko, L.; Kosonen, T.; Kivirikko, K.I. Cloning and characterization of a third human lysyl hydroxylase isoform (1998), Proc. Natl. Acad. Sci. USA, 95, 10482-10486.
[Rautavuoma 2002] Rautavuoma, K.; Takaluoma, K.; Passoja, K.; Pirskanen, A.; Kvist, A.P.; Kivirikko, K.I.; Myllyharju, J. Characterization of three fragments that constitute the monomers of the human lysyl hydroxylase isoenzymes 1-3: The 30-kDa N-terminal fragment is not required for lysyl hydroxylase activity (2002), J. Biol. Chem., 277, 23084-23091.
[Wang 2002] Wang, C.; Risteli, M.; Heikkinen, J.; Hussa, A.K.; Uitto, L.; Myllyla, R. Identification of amino acids important for the catalytic activity of the collagen glucosyltransferase associated with the multifunctional lysyl hydroxylase 3 (LH3) (2002), J. Biol. Chem., 277, 18568-18573.
[Samimi 2001] Samimi, A.; Last, J.A. Mechanism of inhibition of lysyl hydroxylase activity by the organophosphates malathion and malaoxon (2001), Toxicol. Appl. Pharmacol., 176, 181-186.
[Armstrong 1995] Armstrong, L.C.; Last, J.A. Rat lysyl hydroxylase: molecular cloning, mRNA distribution and expression in a baculovirus system (1995), Biochim. Biophys. Acta, 1264, 93-102.
[Mercer 2003] Mercer, D.K.; Nicol, P.F.; Kimbembe, C.; Robins, S.P. Identification, expression, and tissue distribution of the three rat lysyl hydroxylase isoforms (2003), Biochem. Biophys. Res. Commun., 307, 803-809.
[Suokas 2003] Suokas, M.; Lampela, O.; Juffer, A.H.; Myllyla, R.; Kellokumpu, S. Retrieval-independent localization of lysyl hydroxylase in the endoplasmic reticulum via a peptide fold in its iron-binding domain (2003), Biochem. J., 370, 913-920.
[van der Slot 2003] van der Slot, A.J.; Zuurmond, A.M.; Bardoel, A.F.; Wijmenga, C.; Pruijs, H.E.; Sillence, D.O.; Brinckmann, J.; Abraham, D.J.; Black, C.M.; Verzijl, N.; DeGroot, J.; Hanemaaijer, R.; TeKoppele, J.M.; Huizinga, T.W.; Bank, R.A. Identification of PLOD2 as telopeptide lysyl hydroxylase, an important enzyme in fibrosis (2003), J. Biol. Chem., 278, 40967-40972.
[Risteli 2004] Risteli, M.; Niemitalo, O.; Lankinen, H.; Juffer, A.H.; Myllyla, R. Characterization of collagenous peptides bound to lysyl hydroxylase isoforms (2004), J. Biol. Chem., 279, 37535-37543.
[Pornprasertsuk 2004] Pornprasertsuk, S.; Duarte, W.R.; Mochida, Y.; Yamauchi, M. Lysyl hydroxylase-2b directs collagen cross-linking pathways in MC3T3-E1 cells (2004), J. Bone Miner. Res., 19, 1349-1355.
[Walker 2005a] Walker, L.C.; Overstreet, M.A.; Siddiqui, A.; De Paepe, A.; Ceylaner, G.; Malfait, F.; Symoens, S.; Atsawasuwan, P.; Yamauchi, M.; Ceylaner, S.; Bank, R.A.; Yeowell, H.N. A novel mutation in the lysyl hydroxylase 1 gene causes decreased lysyl hydroxylase activity in an Ehlers-Danlos VIA patient (2005), J. Invest. Dermatol., 124, 914-918.
[Walker 2005b] Walker, L.C.; Overstreet, M.A.; Yeowell, H.N. Tissue-specific expression and regulation of the alternatively-spliced forms of lysyl hydroxylase 2 (LH2) in human kidney cells and skin fibroblasts (2005), Matrix Biol., 23, 515-523.
[Wu 2006] Wu, J.; Reinhardt, D.P.; Batmunkh, C.; Lindenmaier, W.; Far, R.K.; Notbohm, H.; Hunzelmann, N.; Brinckmann, J. Functional diversity of lysyl hydroxylase 2 in collagen synthesis of human dermal fibroblasts (2006), Exp. Cell Res., 312, 3485-3494.
[Pornprasertsuk 2005] Pornprasertsuk, S.; Duarte, W.R.; Mochida, Y.; Yamauchi, M. Overexpression of lysyl hydroxylase-2b leads to defective collagen fibrillogenesis and matrix mineralization (2005), J. Bone Miner. Res., 20, 81-87.
[Ruotsalainen 2006] Ruotsalainen, H.; Sipilae, L.; Vapola, M.; Sormunen, R.; Salo, A.M.; Uitto, L.; Mercer, D.K.; Robins, S.P.; Risteli, M.; Aszodi, A.; Faessler, R.; Myllylae, R. Glycosylation catalyzed by lysyl hydroxylase 3 is essential for basement membranes (2006), J. Cell Sci., 119, 625-635.
[Salo 2006a] Salo, A.M.; Wang, C.; Sipilae, L.; Sormunen, R.; Vapola, M.; Kervinen, P.; Ruotsalainen, H.; Heikkinen, J.; Myllylae, R. Lysyl hydroxylase 3 (LH3) modifies proteins in the extracellular space, a novel mechanism for matrix remodeling (2006), J. Cell. Physiol., 207, 644-653.
[Zuurmond 2005] Zuurmond, A.M.; van der Slot-Verhoeven, A.J.; van Dura, E.A.; De Groot, J.; Bank, R.A. Minoxidil exerts different inhibitory effects on gene expression of lysyl hydroxylase 1, 2, and 3: implications for collagen cross-linking and treatment of fibrosis (2005), Matrix Biol., 24, 261-270.
[Salo 2006b] Salo, A.M.; Sipilae, L.; Sormunen, R.; Ruotsalainen, H.; Vainio, S.; Myllylae, R. The lysyl hydroxylase isoforms are widely expressed during mouse embryogenesis, but obtain tissue- and cell-specific patterns in the adult (2006), Matrix Biol., 25, 475-483.
[Schneider 2007] Schneider, V.A.; Granato, M. Genomic structure and embryonic expression of zebrafish lysyl hydroxylase 1 and lysyl hydroxylase 2 (2007), Matrix Biol., 26, 12-19.
[Takaluoma 2007a] Takaluoma, K.; Lantto, J.; Myllyharju, J. Lysyl hydroxylase 2 is a specific telopeptide hydroxylase, while all three isoenzymes hydroxylate collagenous sequences (2007), Matrix Biol., 26, 396-403.
[Takaluoma 2007b] Takaluoma, K.; Hyry, M.; Lantto, J.; Sormunen, R.; Bank, R.A.; Kivirikko, K.I.; Myllyharju, J.; Soininen, R. Tissue-specific changes in the hydroxylysine content and cross-links of collagens and alterations in fibril morphology in lysyl hydroxylase 1 knock-out mice (2007), J. Biol. Chem., 282, 6588-6596.
[Salo 2008] Salo, A.M.; Cox, H.; Farndon, P.; Moss, C.; Grindulis, H.; Risteli, M.; Robins, S.P.; Myllylae, R. A connective tissue disorder caused by mutations of the lysyl hydroxylase 3 gene (2008), Am. J. Hum. Genet., 83, 495-503.
[Nagaoka 2008] Nagaoka, H.; Mochida, Y.; Atsawasuwan, P.; Kaku, M.; Kondoh, T.; Yamauchi, M. 1,25(OH)2D3 regulates collagen quality in an osteoblastic cell culture system (2008), Biochem. Biophys. Res. Commun., 377, 674-678.
[Stein 2009] Stein, H.; Wilensky, M.; Tsafrir, Y.; Rosenthal, M.; Amir, R.; Avraham, T.; Ofir, K.; Dgany, O.; Yayon, A.; Shoseyov, O. Production of bioactive, post-translationally modified, heterotrimeric, human recombinant type-I collagen in transgenic tobacco (2009), Biomacromolecules, 10, 2640-2645.
[Risteli 2009] Risteli, M.; Ruotsalainen, H.; Salo, A.M.; Sormunen, R.; Sipilae, L.; Baker, N.L.; Lamande, S.R.; Vimpari-Kauppinen, L.; Myllylae, R. Reduction of lysyl hydroxylase 3 causes deleterious changes in the deposition and organization of extracellular matrix (2009), J. Biol. Chem., 284, 28204-28211.
[Hyry 2009] Hyry, M.; Lantto, J.; Myllyharju, J. Missense mutations that cause Bruck syndrome affect enzymatic activity, folding, and oligomerization of lysyl hydroxylase 2 (2009), J. Biol. Chem., 284, 30917-30924.
[Wang 2009] Wang, C.; Kovanen, V.; Raudasoja, P.; Eskelinen, S.; Pospiech, H.; Myllylae, R. The glycosyltransferase activities of lysyl hydroxylase 3 (LH3) in the extracellular space are important for cell growth and viability (2009), J. Cell. Mol. Med., 13, 508-521.
[Yeowell 2009] Yeowell, H.N.; Walker, L.C.; Mauger, D.M.; Seth, P.; Garcia-Blanco, M.A. TIA nuclear proteins regulate the alternate splicing of lysyl hydroxylase 2 (2009), J. Invest. Dermatol., 129, 1402-1411.
[Webby 2009] Webby, C.J.; Wolf, A.; Gromak, N.; Dreger, M.; Kramer, H.; Kessler, B.; Nielsen, M.L.; Schmitz, C.; Butler, D.S.; Yates, J.R.; Delahunty, C.M.; Hahn, P.; Lengeling, A.; Mann, M.; Proudfoot, N.J.; Schofield, C.J.; Boettger, A. Jmjd6 catalyses lysyl-hydroxylation of U2AF65, a protein associated with RNA splicing (2009), Science, 325, 90-93.
[Mantri 2010] Mantri, M.; Krojer, T.; Bagg, E.A.; Webby, C.J.; Butler, D.S.; Kochan, G.; Kavanagh, K.L.; Oppermann, U.; McDonough, M.A.; Schofield, C.J. Crystal structure of the 2-oxoglutarate- and Fe(II)-dependent lysyl hydroxylase JMJD6 (2010), J. Mol. Biol., 401, 211-222.
[Wang 2012] Wang, C.; Ristiluoma, M.M.; Salo, A.M.; Eskelinen, S.; Myllylae, R. Lysyl hydroxylase 3 is secreted from cells by two pathways (2012), J. Cell. Physiol., 227, 668-675.
[Remst 2013] Remst, D.F.; Blaney Davidson, E.N.; Vitters, E.L.; Bank, R.A.; van den Berg, W.B.; van der Kraan, P.M. TGF-beta induces lysyl hydroxylase 2b in human synovial osteoarthritic fibroblasts through ALK5 signaling (2013), Cell Tissue Res., 355, 163-171.
[Tsukamoto 2013] Tsukamoto, H.; Yokoyama, Y.; Suzuki, T.; Mizuta, S.; Yoshinaka, R.; Akahane, Y. Cloning and expression of cDNA encoding lysyl hydroxylase 1, 2 and 3 in tiger puffer Takifugu rubripes (2013), Comp. Biochem. Physiol. B, 166, 123-132.
[Bunt 2011] Bunt, S.; Denholm, B.; Skaer, H. Characterisation of the Drosophila procollagen lysyl hydroxylase, dPlod (2011), Gene Expr. Patterns, 11, 72-78.
[Luther 2011] Luther, K.B.; Huelsmeier, A.J.; Schegg, B.; Deuber, S.A.; Raoult, D.; Hennet, T. Mimivirus collagen is modified by bifunctional lysyl hydroxylase and glycosyltransferase enzyme (2011), J. Biol. Chem., 286, 43701-43709.
[Sricholpech 2011] Sricholpech, M.; Perdivara, I.; Nagaoka, H.; Yokoyama, M.; Tomer, K.B.; Yamauchi, M. Lysyl hydroxylase 3 glucosylates galactosylhydroxylysine residues in type I collagen in osteoblast culture (2011), J. Biol. Chem., 286, 8846-8856.
[Heikkinen 2011] Heikkinen, J.; Risteli, M.; Lampela, O.; Alavesa, P.; Karppinen, M.; Juffer, A.; Myllylae, R. Dimerization of human lysyl hydroxylase 3 (LH3) is mediated by the amino acids 541-547 (2011), Matrix Biol., 30, 27-33.
[Mantri 2012] Mantri, M.; Webby, C.; Loik, N.; Hamed, R.; Nielsen, M.; McDonough, M.; McCullagh, J.; Boettger, A.; Schofield, C.; Wolf, A. Self-hydroxylation of the splicing factor lysyl hydroxylase, JMJD6 (2012), MedChemComm, 3, 80-85.
[Gilkes 2013] Gilkes, D.M.; Bajpai, S.; Wong, C.C.; Chaturvedi, P.; Hubbi, M.E.; Wirtz, D.; Semenza, G.L. Procollagen lysyl hydroxylase 2 is essential for hypoxia-induced breast cancer metastasis (2013), Mol. Cancer Res., 11, 456-466.
[Ruotsalainen 2012] Ruotsalainen, H.; Risteli, M.; Wang, C.; Wang, Y.; Karppinen, M.; Bergmann, U.; Kvist, A.P.; Pospiech, H.; Herzig, K.H.; Myllylae, R. The activities of lysyl hydroxylase 3 (LH3) regulate the amount and oligomerization status of adiponectin (2012), PLoS ONE, 7, e50045.
[Guo 2017] Guo, H.F.; Cho, E.J.; Devkota, A.K.; Chen, Y.; Russell, W.; Phillips, G.N.; Yamauchi, M.; Dalby, K.N.; Kurie, J.M. A scalable lysyl hydroxylase 2 expression system and luciferase-based enzymatic activity assay (2017), Arch. Biochem. Biophys., 618, 45-51 .
[Dayer 2015] Dayer, C.; Stamenkovic, I. Recruitment of matrix metalloproteinase-9 (MMP-9) to the fibroblast cell surface by lysyl hydroxylase 3 (LH3) triggers transforming growth factor-beta (TGF-beta) activation and fibroblast differentiation (2015), J. Biol. Chem., 290, 13763-13778 .
[Gjaltema 2015] Gjaltema, R.A.; de Rond, S.; Rots, M.G.; Bank, R.A. Procollagen lysyl hydroxylase 2 expression is regulated by an alternative downstream transforming growth factor beta-1 activation mechanism (2015), J. Biol. Chem., 290, 28465-28476 .
[Kogan 2015] Kogan, N.M.; Melamed, E.; Wasserman, E.; Raphael, B.; Breuer, A.; Stok, K.S.; Sondergaard, R.; Escudero, A.V.; Baraghithy, S.; Attar-Namdar, M.; Friedlander-Barenboim, S.; Mathavan, N.; Isaksson, H.; Mechoulam, R.; Mueller, R.; Bajayo, A.; Gabet, Y.; Bab, I. Cannabidiol, a major non-psychotropic cannabis constituent enhances fracture healing and stimulates lysyl hydroxylase activity in osteoblasts (2015), J. Bone Miner. Res., 30, 1905-1913 .
[Chen 2015] Chen, Y.; Terajima, M.; Yang, Y.; Sun, L.; Ahn, Y.H.; Pankova, D.; Puperi, D.S.; Watanabe, T.; Kim, M.P.; Blackmon, S.H.; Rodriguez, J.; Liu, H.; Behrens, C.; Wistuba, I.I.; Minelli, R.; Scott, K.L.; Sanchez-Adams, J.; Guilak, F.; Pati, D.; Thilaganathan, N.; Burns, A.R.; Creighton, C.J.; Martinez, E.D.; Zal, T.; Allen, K.; Yamauchi, M.; Kurie, J.M. Lysyl hydroxylase 2 induces a collagen cross-link switch in tumor stroma (2015), J. Clin. Invest., 125, 1147-1162 .
[Zhang 2015] Zhang, L.; Li, M.M.; Corcoran, M.; Zhang, S.; Cooper, G.J. Essential roles of insulin, AMPK signaling and lysyl and prolyl hydroxylases in the biosynthesis and multimerization of adiponectin (2015), Mol. Cell. Endocrinol., 399, 164-177 .
[Heard 2016] Heard, M.E.; Besio, R.; Weis, M.; Rai, J.; Hudson, D.M.; Dimori, M.; Zimmerman, S.M.; Kamykowski, J.A.; Hogue, W.R.; Swain, F.L.; Burdine, M.S.; Mackintosh, S.G.; Tackett, A.J.; Suva, L.J.; Eyre, D.R.; Morello, R. Sc65-null mice provide evidence for a novel endoplasmic reticulum complex regulating collagen lysyl hydroxylation (2016), PLoS Genet., 12, e1006002 .
[Risteli 2014] Risteli, M.; Ruotsalainen, H.; Bergmann, U.; Venkatraman Girija, U.; Wallis, R.; Myllylae, R. Lysyl hydroxylase 3 modifies lysine residues to facilitate oligomerization of mannan-binding lectin (2014), PLoS ONE, 9, e113498 .
[Chen 2017] Chen, Y.; Terajima, M.; Banerjee, P.; Guo, H.; Liu, X.; Yu, J.; Yamauchi, M.; Kurie, J.M. FKBP65-dependent peptidyl-prolyl isomerase activity potentiates the lysyl hydroxylase 2-driven collagen cross-link switch (2017), Sci. Rep., 7, 46021 .
[Neyazi 2017] Neyazi, B.; Tanrikulu, L.; Wilkens, L.; Hartmann, C.; Stein, K.P.; Dumitru, C.A.; Sandalcioglu, I.E. Procollagen-lysine, 2-oxoglutarate 5-dioxygenase 2 expression in brain arteriovenous malformations and its association with brain arteriovenous malformation size (2017), World Neurosurg., 102, 79-84 .
[Gong 2022] Gong, S.; Wu, C.; Koehler, F.; Meixensberger, J.; Schopow, N.; Kallendrusch, S. Procollagen-lysine, 2-oxoglutarate 5-dioxygenase family novel prognostic biomarkers and tumor microenvironment regulators for lower-grade glioma (2022), Front. Cell. Neurosci., 16, 838548 .
[Xu 2017] Xu, Y.; Zhang, L.; Wei, Y.; Zhang, X.; Xu, R.; Han, M.; Huang, B.; Chen, A.; Li, W.; Zhang, Q.; Li, G.; Wang, J.; Zhao, P.; Li, X. Procollagen-lysine 2-oxoglutarate 5-dioxygenase 2 promotes hypoxia-induced glioma migration and invasion (2017), Oncotarget, 8, 23401-23413 .